uncharacterized protein
KEGG ortholog K09725
